Organism: Bartonella quintana (strain Toulouse) (Rochalimaea quintana)

Member: tRNA (guanine-N(7)-)-methyltransferase, gene trmB (BQ02070), UniProt Q6G0N8, EC 2.1.1.33
  guanosine(46) in tRNA + S-adenosyl-L-methionine = N(7)-methylguanosine(46) in tRNA + S-adenosyl-L-homocysteine [RHEA:42708]
  Function: Catalyzes the formation of N(7)-methylguanine at position 46 (m7G46) in tRNA.
  Evidence for the pathway: by sequence model

Pathway: N(7)-methylguanine-tRNA biosynthesis (trna modification) in Bartonella quintana (strain Toulouse) (Rochalimaea quintana).
